Tetrahydrofolate interconversion in Ralstonia pickettii (strain 12J)

Class: One-carbon metabolism

Member: Bifunctional protein FolD, gene folD (Rpic_1950), UniProt B2UFY4, EC 1.5.1.5, 3.5.4.9
  (6R)-5,10-methylene-5,6,7,8-tetrahydrofolate + NADP(+) = (6R)-5,10-methenyltetrahydrofolate + NADPH [RHEA:22812]
  (6R)-5,10-methenyltetrahydrofolate + H2O = (6R)-10-formyltetrahydrofolate + H(+) [RHEA:23700]
  Evidence for the pathway: by sequence model
Member: Serine hydroxymethyltransferase, gene glyA (Rpic_0678), UniProt B2U7G7, EC 2.1.2.1
  (6R)-5,10-methylene-5,6,7,8-tetrahydrofolate + glycine + H2O = (6S)-5,6,7,8-tetrahydrofolate + L-serine [RHEA:15481]
  Cofactors: pyridoxal 5'-phosphate
  Location: Cytoplasm
  Function: Catalyzes the reversible interconversion of serine and glycine with tetrahydrofolate (THF) serving as the one-carbon carrier. This reaction serves as the major source of one-carbon groups required for the biosynthesis of purines, thymidylate, methionine, and other important biomolecules. Also exhibits THF-independent aldolase activity toward beta-hydroxyamino acids, producing glycine and aldehydes, via a retro-aldol mechanism.
  Evidence for the pathway: by sequence model
